MNXR194035: reaction in the MetaNetX namespace

Reaction: 1-arsono-3-phospho-D-glycerate [side 1] = 1-arsono-3-phospho-D-glycerate [side 2]
Mass and charge balanced. Transport between compartments.
Compounds:
- 1-arsono-3-phospho-D-glycerate (MNXM1129569; chebi:176523), C3H4AsO10P, charge -4, SMILES O=C(O[As](=O)([O-])[O-])[C@H](O)COP(=O)([O-])[O-]

The same reaction in each source database:
- MetaCyc TRANS-RXN1YI0-17: 1-arsono-3-phospho-D-glycerate [inside] => 1-arsono-3-phospho-D-glycerate [outside]
